Text mining of the figure suggests these Homo sapiens genes: ANPEP, GAL, WDTC1, FBP1, PAEP

Caption: Overview of the de novo l-PAPA biosynthesis pathway from glycerol in E. coli. The scheme of reactions is modified from Gottlieb et al. []. Broken arrows indicate incomplete presentation of the metabolic pathway. AroF DAHP synthase, AroB dehydroquinate synthase, AroL shikimate kinase, AspC aspartate transaminase, GlpD glycerol-3-phosphate dehydrogenase, GlpF glycerol facilitator, GlpK glycerol kinase, GlpX fructose-1,6-bisphosphate phosphatase, PabAB 4-amino-4-deoxychorismate synthase, PapB 4-amino-4-deoxychorismate mutase, PapC 4-amino-4-deoxyprephenate dehydrogenase, TktA transketolase A, TyrB aromatic aminotransferase are presented
Paper: Production of p-amino-l-phenylalanine (l-PAPA) from glycerol by metabolic grafting of Escherichia coli. Behrouz Mohammadi Nargesi, et al. Microb Cell Fact. 2018;17:149. PMC6148955, Fig. 1
Pathway figure: Overview of the de novo l-PAPA biosynthesis pathway from glycerol in E
